Pathway: phospholipid metabolism
Organism: Gallus gallus (Chicken)

Class: Lipid metabolism

Member: Membrane-bound glycerophospholipid O-acyltransferase 2, gene mboat2, UniProt Q5ZKL6, EC 2.3.1.-, 2.3.1.51, 2.3.1.23, 2.3.1.n7
  a 1-acyl-sn-glycero-3-phosphocholine + an acyl-CoA => a 1,2-diacyl-sn-glycero-3-phosphocholine + CoA [RHEA:12937]
  a 1-acyl-sn-glycero-3-phosphoethanolamine + an acyl-CoA => a 1,2-diacyl-sn-glycero-3-phosphoethanolamine + CoA [RHEA:32995]
  a 1-acyl-sn-glycero-3-phosphate + an acyl-CoA => a 1,2-diacyl-sn-glycero-3-phosphate + CoA [RHEA:19709]
  (9Z)-hexadecenoyl-CoA + 1-hexadecanoyl-sn-glycero-3-phosphocholine => 1-hexadecanoyl-2-(9Z-hexadecenoyl)-sn-glycero-3-phosphocholine + CoA [RHEA:37207]
  1-hexadecanoyl-sn-glycero-3-phosphoethanolamine + (9Z)-octadecenoyl-CoA => 1-hexadecanoyl-2-(9Z-octadecenoyl)-sn-glycero-3-phosphoethanolamine + CoA [RHEA:36015]
  1-hexadecanoyl-sn-glycero-3-phosphoethanolamine + (9Z)-hexadecenoyl-CoA => 1-hexadecanoyl-2-(9Z)-hexadecenoyl-sn-glycero-3-phosphoethanolamine + CoA [RHEA:37419]
  1-(9Z-octadecenoyl)-sn-glycero-3-phospho-L-serine + hexadecanoyl-CoA => 1-(9Z)-octadecenoyl-2-hexadecanoyl-sn-glycero-3-phosphoserine + CoA [RHEA:37415]
  (9Z,12Z)-octadecadienoyl-CoA + 1-hexadecanoyl-sn-glycero-3-phosphocholine => 1-hexadecanoyl-2-(9Z,12Z-octadecadienoyl)-sn-glycero-3-phosphocholine + CoA [RHEA:35995]
  1-hexadecanoyl-sn-glycero-3-phosphocholine + (9Z)-octadecenoyl-CoA => 1-hexadecanoyl-2-(9Z-octadecenoyl)-sn-glycero-3-phosphocholine + CoA [RHEA:35991]
  1-hexadecanoyl-sn-glycero-3-phosphate + (9Z)-hexadecenoyl-CoA => 1-hexadecanoyl-2-[(9Z)-hexadec-9-enoyl]-sn-glycero-3-phosphate + CoA [RHEA:37223]
  1-hexadecanoyl-sn-glycero-3-phosphate + (9Z)-octadecenoyl-CoA => 1-hexadecanoyl-2-(9Z-octadecenoyl)-sn-glycero-3-phosphate + CoA [RHEA:33187]
  a 1-O-(1Z-alkenyl)-sn-glycero-3-phosphocholine + (9Z)-octadecenoyl-CoA => 1-O-(1Z)-alkenyl-2-(9Z)-octadecenoyl-sn-glycero-3-phosphocholine + CoA [RHEA:37627]
  a 1-O-(1Z-alkenyl)-sn-glycero-3-phosphoethanolamine + (9Z)-octadecenoyl-CoA => 1-O-(1Z)-alkenyl-2-(9Z)-octadecenoyl-sn-glycero-3-phosphoethanolamine + CoA [RHEA:37631]
  1-octadecanoyl-sn-glycero-3-phosphoethanolamine + (9Z)-octadecenoyl-CoA => 1-octadecanoyl-2-(9Z-octadecenoyl)-sn-glycero-3-phosphoethanolamine + CoA [RHEA:37523]
  1-octadecanoyl-sn-glycero-3-phosphocholine + (9Z)-octadecenoyl-CoA => 1-octadecanoyl-2-(9Z-octadecenoyl)-sn-glycero-3-phosphocholine + CoA [RHEA:37519]
  1-(9Z-octadecenoyl)-sn-glycero-3-phosphoethanolamine + (9Z)-octadecenoyl-CoA => 1,2-di-(9Z-octadecenoyl)-sn-glycero-3-phosphoethanolamine + CoA [RHEA:37499]
  Location: Endoplasmic reticulum membrane; Multi-pass membrane protein
  Function: Acyltransferase which catalyzes the transfer of an acyl group from an acyl-CoA to a lysophospholipid leading to the production of a phospholipid and participates in the reacylation step of the phospholipid remodeling pathway also known as the Lands cycle. May catalyze preferentially the acylation of lysophosphatidylethanolamine (1-acyl-sn-glycero-3-phosphoethanolamine or LPE) and lysophosphatidic acid (LPA) and to a lesser extend lysophosphatidylcholine (LPC) and lysophosphatidylserine (LPS). Prefers oleoyl-CoA as the acyl donor.
  Evidence for the pathway: by similarity
